L-arginine biosynthesis in Psychrobacter sp. (strain PRwf-1)

Class: Amino-acid biosynthesis

Sub-pathway: L-arginine from L-ornithine and carbamoyl phosphate
Step 1 of 3: Ornithine carbamoyltransferase, gene argF (PsycPRwf_0781), UniProt A5WDJ2, EC 2.1.3.3
  carbamoyl phosphate + L-ornithine = L-citrulline + phosphate + H(+) [RHEA:19513]
  Location: Cytoplasm
  Function: Reversibly catalyzes the transfer of the carbamoyl group from carbamoyl phosphate (CP) to the N(epsilon) atom of ornithine (ORN) to produce L-citrulline.
  Evidence for the pathway: by sequence model
Step 2 of 3: Argininosuccinate synthase, gene argG (PsycPRwf_1659), UniProt A5WG08, EC 6.3.4.5
  L-citrulline + L-aspartate + ATP = 2-(N(omega)-L-arginino)succinate + AMP + diphosphate + H(+) [RHEA:10932]
  Location: Cytoplasm
  Evidence for the pathway: by sequence model

Sub-pathway: N(2)-acetyl-L-ornithine from L-glutamate
Step 2 of 4: Acetylglutamate kinase, gene argB (PsycPRwf_1828), UniProt A5WGH7, EC 2.7.2.8
  N-acetyl-L-glutamate + ATP = N-acetyl-L-glutamyl 5-phosphate + ADP [RHEA:14629]
  Location: Cytoplasm
  Evidence for the pathway: by sequence model
Step 3 of 4: N-acetyl-gamma-glutamyl-phosphate reductase, gene argC (PsycPRwf_1598), UniProt A5WFU8, EC 1.2.1.38
  N-acetyl-L-glutamate 5-semialdehyde + phosphate + NADP(+) = N-acetyl-L-glutamyl 5-phosphate + NADPH + H(+) [RHEA:21588]
  Location: Cytoplasm
  Evidence for the pathway: by sequence model
